Curated chemical-gene interactions, Comparative Toxicogenomics Database
Organism: Oncorhynchus mykiss

The compound results in increased expression of mRNA:
- LPL (PMID 21195106)

Interactions in context:
- the compound binds to and results in increased activity of PPARA protein (PMID 16193754)

Compound: Gemfibrozil (MeSH D015248)
